Organism: Escherichia coli K-12 MG1655
General function: pyridoxal phosphate binding

Gene Ontology
Function: intracellular; pyridoxal phosphate binding

Protein: UPF0001 protein YggS (yggS, b2951, UniProt P67080)